Chemotherapy drugs are taken up by cancer cells, causing stress and nutrient starvation
The metabolic flexibility of quiescent CSC: implications for chemotherapy resistance. Kangchen Chen, et al. Cell Death Dis. 2021 Sep;12(9):835. PMC8418609, F2

Through the pentose phosphate pathway, glucose can indirectly produce NADPH, which confronts excessive intracellular ROS to maintain CSC in the quiescent state. Second, when nutrients in the TME are in short, nutrients excluding glucose are decomposed and go through OXPHOS to effectively produce ATP to sustain basic biological demand. Third, glutathione also can be synthesized from glutamine (an important and rich non-essential amino acid) and participate in the self-defense mechanism in response to excessive ROS and reduce its related adverse outcomes. Meanwhile, the intermediates in glycolysis, pyruvate, and lactate further can abnormally activate ALDH, initiating or strengthening CSC stemness.
